n-TUtca2, Gpx1, Gpx4, Selenof, Selenow mouse PMID:36336122
GO-CAM causal activity model. Organism: Mus musculus.

Activities:
1. activity of n-TUtca2 [PMID 36336122]
   occurs in: neutrophil [PMID 36336122]
   is causally upstream of or within response to lipopolysaccharide [PMID 36336122]
2. activity of Gpx4 [PMID 36336122]
   occurs in: neutrophil [PMID 36336122]
   is causally upstream of or within response to lipopolysaccharide [PMID 36336122]
3. activity of Gpx1 [PMID 36336122]
   occurs in: neutrophil [PMID 36336122]
   is causally upstream of or within response to lipopolysaccharide [PMID 36336122]
4. activity of Selenof [PMID 36336122]
   occurs in: neutrophil [PMID 36336122]
   is causally upstream of or within response to lipopolysaccharide [PMID 36336122]
5. activity of Selenow [PMID 36336122]
   occurs in: neutrophil [PMID 36336122]
   is causally upstream of or within response to lipopolysaccharide [PMID 36336122]
6. activity of n-TUtca2 [PMID 36336122]
   occurs in: neutrophil [PMID 36336122]
   is causally upstream of or within response to Gram-negative bacterium [PMID 36336122]
7. activity of n-TUtca2 [PMID 36336122]
   is causally upstream of or within inflammatory response [PMID 36336122]
8. activity of n-TUtca2 [PMID 36336122]
   is causally upstream of or within reactive oxygen species biosynthetic process [PMID 36336122]

Gene products: Gpx1, Gpx4, Selenof, Selenow, n-TUtca2